Enzyme: UDP-N-acetylglucosamine---undecaprenyl-phosphate N-acetylglucosaminephosphotransferase
EC 2.7.8.33
Class: Transferases > Transferring phosphorus-containing groups > Transferases for other substituted phosphate groups
Systematic name: UDP-N-acetyl-alpha-D-glucosamine:ditrans,octacis-undecaprenyl phosphate N-acetyl-alpha-D-glucosaminephosphotransferase
Also called: UDP-N-acetylglucosamine:undecaprenyl-phosphate GlcNAc-1-phosphate transferase; WecA; WecA transferase; UDP-GIcNAc:undecaprenyl phosphate N-acetylglucosaminyl 1-P transferase; GlcNAc-P-P-Und synthase; GPT (ambiguous); TagO; UDP-GlcNAc:undecaprenyl-phosphate GlcNAc-1-phosphate transferase; UDP-N-acetyl-D-glucosamine:ditrans,octacis-undecaprenyl phosphate N-acetylglucosaminephosphotransferase

Reaction
  UDP-N-acetyl-alpha-D-glucosamine + ditrans,octacis-undecaprenyl phosphate = UMP + N-acetyl-alpha-D-glucosaminyl-diphospho-ditrans,octacis-undecaprenol

Reactions in KEGG
  UDP-N-acetyl-alpha-D-glucosamine + di-trans,poly-cis-Undecaprenyl phosphate <=> N-Acetyl-D-glucosaminyldiphosphoundecaprenol + UMP (R08856)
  UDP-N-acetyl-D-glucosamine + di-trans,poly-cis-Undecaprenyl phosphate <=> N-Acetyl-alpha-D-glucosaminyl-diphospho-ditrans,octacis-undecaprenol + UMP (R12859)

Substrates
  UDP-N-acetyl-alpha-D-glucosamine; ditrans,octacis-undecaprenyl phosphate

Products
  UMP; N-acetyl-alpha-D-glucosaminyl-diphospho-ditrans,octacis-undecaprenol

Pathways
  Teichoic acid biosynthesis (map00552)

Comment
  This enzyme catalyses the synthesis of N-acetyl-alpha-D-glucosaminyl-diphospho-ditrans,octacis-undecaprenol, an essential lipid intermediate for the biosynthesis of various bacterial cell envelope components. The enzyme also initiates the biosynthesis of enterobacterial common antigen and O-antigen lipopolysaccharide in certain Escherichia coli strains, including K-12 [2] and of teichoic acid in certain Gram-positive bacteria [4].

Orthologs
  UDP-GlcNAc:undecaprenyl-phosphate/decaprenyl-phosphate GlcNAc-1-phosphate transferase (wecA, tagO, K02851): E. coli rfe

History
  EC 2.7.8.33 created 2011

References
  Al-Dabbagh B et al. Purification and characterization of the bacterial UDP-GlcNAc:undecaprenyl-phosphate GlcNAc-1-phosphate transferase WecA. J Bacteriol 190:7141-6 (2008) PMID:18723618
  Lehrer J et al. Functional characterization and membrane topology of Escherichia coli WecA, a sugar-phosphate transferase initiating the biosynthesis of enterobacterial common antigen and O-antigen lipopolysaccharide. J Bacteriol 189:2618-28 (2007) PMID:17237164
  Rush JS et al. Polyisoprenyl phosphate specificity of UDP-GlcNAc:undecaprenyl phosphate N-acetylglucosaminyl 1-P transferase from E.coli. Glycobiology 7:315-22 (1997) PMID:9134438
  Soldo B et al. tagO is involved in the synthesis of all anionic cell-wall polymers in Bacillus subtilis 168. Microbiology 148:2079-87 (2002) PMID:12101296
